# chlorosome envelope protein E
KEGG ortholog K08949
Symbol: csmE

Functional classification
- KEGG Orthology (KO) > Brite Hierarchies > Protein families: metabolism > Photosynthesis proteins
- Photosynthesis proteins > Anoxygenic photosystem > Green sulfur bacteria - Photosystem I related [OT] > Chlorosome
